Organism: Corynebacterium kroppenstedtii (strain DSM 44385 / JCM 11950 / CIP 105744 / CCUG 35717)

Sub-pathway: L-leucine from 3-methyl-2-oxobutanoate
Step 2 of 4: 3-isopropylmalate dehydratase small subunit, gene leuD (ckrop_1210), UniProt C4LJF0, EC 4.2.1.33
  (2R,3S)-3-isopropylmalate = (2S)-2-isopropylmalate [RHEA:32287]
  Evidence for the pathway: by sequence model
Step 3 of 4: 3-isopropylmalate dehydrogenase, gene leuB (ckrop_1234), UniProt C4LJH3, EC 1.1.1.85
  (2R,3S)-3-isopropylmalate + NAD(+) = 4-methyl-2-oxopentanoate + CO2 + NADH [RHEA:32271]
  Cofactors: Mg(2+), Mn(2+)
  Location: Cytoplasm
  Evidence for the pathway: by sequence model

Pathway: L-leucine biosynthesis (amino-acid biosynthesis) in Corynebacterium kroppenstedtii (strain DSM 44385 / JCM 11950 / CIP 105744 / CCUG 35717).
